Organism: Homo sapiens
Source: CollecTRI
Content: signed transcription factor to target gene interactions collected from curated and text-mined resources

Activated targets (2):
- C3 (complement C3): ExTRI, NTNU curated; PMID 21172805
- FOS (Fos proto-oncogene, AP-1 transcription factor subunit): ExTRI, NTNU curated; PMID 19196971

Repressed targets (1):
- BRCA1 (BRCA1 DNA repair associated): ExTRI, NTNU curated; PMID 23447579

Targets with no sign in the literature, counted as activated by default (3):
- BCL2 (BCL2 apoptosis regulator): ExTRI; PMID 21172805
- CITED1 (Cbp/p300 interacting transactivator with ED-rich tail 1): ExTRI; PMID 21172805
- CREBBP (CREB binding lysine acetyltransferase): ExTRI; PMID 19196971

Transcription factor: TOX3 (TOX high mobility group box family member 3)
